SBML model, repository matthiaskoenig/sbmlutils: ecoli (UPDATE)

E.coli core DFBA model
Model version: 10
UPDATE submodel
Submodel for dynamically updating the metabolite count. This updates the ode model based on the FBA fluxes.
Description
This is a metabolism model of Escherichia coli str. K-12 substr. MG1655 in SBML format.
The content of this model has been carefully created in a manual research effort. This file has been exported from the software COBRApy and further processed with the JSBML-based ModelPolisher application.
Copyright © 2016 The Regents of the University of California.
Redistribution and use of any part of this model from BiGG Models knowledge-base, with or without modification, are permitted provided that the following conditions are met:
Redistributions of this SBML file must retain the above copyright notice, this list of conditions and the following disclaimer.
Redistributions in a different form must reproduce the above copyright notice, this list of conditions and the following disclaimer in the documentation and/or other materials provided with the distribution.
For specific licensing terms about this particular model and regulations of commercial use, see this model in BiGG Models knowledge-base.
References When using content from BiGG Models knowledge-base in your research works, please cite
King ZA, Lu JS, Dräger A, Miller PC, Federowicz S, Lerman JA, Ebrahim A, Palsson BO, and Lewis NE. (2015). BiGG Models: A platform for integrating, standardizing, and sharing genome-scale models. Nucl Acids Res. doi:10.1093/nar/gkv1049

Compartments: bioreactor (size 1)

Species
- H+: symbol h_e; initial 1
- Succinate: symbol succ_e; initial 1
- Acetate: symbol ac_e; initial 1
- D-Glucose: symbol glc__D_e; initial 1
- L-Glutamate: symbol glu__L_e; initial 1
- biomass: symbol X; initial 1
- O2: symbol o2_e; initial 1
- Acetaldehyde: symbol acald_e; initial 1
- L-Malate: symbol mal__L_e; initial 1
- Formate: symbol for_e; initial 1
- L-Glutamine: symbol gln__L_e; initial 1
- Phosphate: symbol pi_e; initial 1
- D-Lactate: symbol lac__D_e; initial 1
- Fumarate: symbol fum_e; initial 1
- D-Fructose: symbol fru_e; initial 1
- Pyruvate: symbol pyr_e; initial 1
- CO2: symbol co2_e; initial 1
- Ammonium: symbol nh4_e; initial 1
- H2O: symbol h2o_e; initial 1
- Ethanol: symbol etoh_e; initial 1
- 2-Oxoglutarate: symbol akg_e; initial 1
- biomass: symbol X; initial 0.001

Reactions
1. update_h_e: H+ => (nothing)
   rate = -pEX_h_e
2. update_succ_e: Succinate => (nothing)
   rate = -pEX_succ_e
3. update_ac_e: Acetate => (nothing)
   rate = -pEX_ac_e
4. update_glc__D_e: D-Glucose => (nothing)
   rate = -pEX_glc__D_e
5. update_glu__L_e: L-Glutamate => (nothing)
   rate = -pEX_glu__L_e
6. update_X: biomass => (nothing)
   rate = -pEX_X
7. update_o2_e: O2 => (nothing)
   rate = -pEX_o2_e
8. update_acald_e: Acetaldehyde => (nothing)
   rate = -pEX_acald_e
9. update_mal__L_e: L-Malate => (nothing)
   rate = -pEX_mal__L_e
10. update_for_e: Formate => (nothing)
   rate = -pEX_for_e
11. update_gln__L_e: L-Glutamine => (nothing)
   rate = -pEX_gln__L_e
12. update_pi_e: Phosphate => (nothing)
   rate = -pEX_pi_e
13. update_lac__D_e: D-Lactate => (nothing)
   rate = -pEX_lac__D_e
14. update_fum_e: Fumarate => (nothing)
   rate = -pEX_fum_e
15. update_fru_e: D-Fructose => (nothing)
   rate = -pEX_fru_e
16. update_pyr_e: Pyruvate => (nothing)
   rate = -pEX_pyr_e
17. update_co2_e: CO2 => (nothing)
   rate = -pEX_co2_e
18. update_nh4_e: Ammonium => (nothing)
   rate = -pEX_nh4_e
19. update_h2o_e: H2O => (nothing)
   rate = -pEX_h2o_e
20. update_etoh_e: Ethanol => (nothing)
   rate = -pEX_etoh_e
21. update_akg_e: 2-Oxoglutarate => (nothing)
   rate = -pEX_akg_e

Parameters
cf_biomass (biomass conversion factor) = 1 gram 10^-3 mole^-1; pEX_h_e = 1 10^-3 mole 3600*second^-1; pEX_succ_e = 1 10^-3 mole 3600*second^-1; pEX_ac_e = 1 10^-3 mole 3600*second^-1; pEX_glc__D_e = 1 10^-3 mole 3600*second^-1; pEX_glu__L_e = 1 10^-3 mole 3600*second^-1; pEX_X = 1 10^-3 mole 3600*second^-1; pEX_o2_e = 1 10^-3 mole 3600*second^-1; pEX_acald_e = 1 10^-3 mole 3600*second^-1; pEX_mal__L_e = 1 10^-3 mole 3600*second^-1; pEX_for_e = 1 10^-3 mole 3600*second^-1; pEX_gln__L_e = 1 10^-3 mole 3600*second^-1
pEX_pi_e = 1 10^-3 mole 3600*second^-1; pEX_lac__D_e = 1 10^-3 mole 3600*second^-1; pEX_fum_e = 1 10^-3 mole 3600*second^-1; pEX_fru_e = 1 10^-3 mole 3600*second^-1; pEX_pyr_e = 1 10^-3 mole 3600*second^-1; pEX_co2_e = 1 10^-3 mole 3600*second^-1; pEX_nh4_e = 1 10^-3 mole 3600*second^-1; pEX_h2o_e = 1 10^-3 mole 3600*second^-1; pEX_etoh_e = 1 10^-3 mole 3600*second^-1; pEX_akg_e = 1 10^-3 mole 3600*second^-1